Phenylephrine
Cavia porcellus, Comparative Toxicogenomics Database, MeSH D010656

Effects on cell and tissue processes:
- 1,2-Dihydroxybenzene-3,5-Disulfonic Acid Disodium Salt inhibits the reaction [Homocysteine inhibits the reaction [Acetylcholine inhibits the reaction [Phenylephrine results in increased vasoconstriction]]], in Pulmonary Artery (PMID 16621637)
- 1,2-Dihydroxybenzene-3,5-Disulfonic Acid Disodium Salt inhibits the reaction [Homocysteine promotes the reaction [Phenylephrine results in increased vasoconstriction]], in Pulmonary Artery (PMID 16621637)
- Acetylcholine inhibits the reaction [Phenylephrine results in increased vasoconstriction], in Pulmonary Artery (PMID 16621637)
- Homocysteine inhibits the reaction [Acetylcholine inhibits the reaction [Phenylephrine results in increased vasoconstriction]], in Pulmonary Artery (PMID 16621637)
- Homocysteine promotes the reaction [Phenylephrine results in increased vasoconstriction], in Pulmonary Artery (PMID 16621637)
- Nitroprusside inhibits the reaction [Phenylephrine results in increased vasoconstriction], in Pulmonary Artery (PMID 16621637)
- N-(oxo-5,6-dihydrophenanthridin-2-yl)-N,N-dimethylacetamide hydrochloride inhibits the reaction [Homocysteine inhibits the reaction [Acetylcholine inhibits the reaction [Phenylephrine results in increased vasoconstriction]]], in Pulmonary Artery (PMID 16621637)
- N-(oxo-5,6-dihydrophenanthridin-2-yl)-N,N-dimethylacetamide hydrochloride inhibits the reaction [Homocysteine promotes the reaction [Phenylephrine results in increased vasoconstriction]], in Pulmonary Artery (PMID 16621637)
- Phenylephrine results in increased vasoconstriction, in Pulmonary Artery (PMID 16621637)
